# Oseltamivir Drug Metabolism Action Pathway (SMP0142661)

Organism: Homo sapiens
Category: Drug Action

## Compounds and other labels in the diagram
Oseltamivir